Pathway figure: A model that illustrates how CSLD3 acts downstream of the ethylene-response pathway in root hairs and during cell elongation in Arabidopsis
Paper: AtCSLD3 and GhCSLD3 mediate root growth and cell elongation downstream of the ethylene response pathway in Arabidopsis. Huizhen Hu, et al. J Exp Bot. 2018 Feb 20;69(5):1065-1080. PMC6018909, F11

Caption: A model that illustrates how CSLD3 acts downstream of the ethylene-response pathway in root hairs and during cell elongation in Arabidopsis. CSLD3 controls root-hair growth and root elongation, probably through cellulose biosynthesis and cell wall formation. The model highlights that CSLD3-mediated root elongation is sensitive to ethylene treatment, in particular under phosphate starvation, but that CSLD3-mediated hypocotyl elongation proceeds largely independently of ethylene signaling. The model also assumes a co-ordinated effort between CSLD3 and root hair-specific expansin genes. Arrows indicate positive regulation; lines ending in bars indicate negative action; solid lines indicate that the effects are experimentally supported; dashed lines indicate hypothetical links. (This figure is available in colour at JXB online.)
